Organism: Neisseria meningitidis

Member: Elongation factor P, gene efp, UniProt P0DUK0
  Location: Cytoplasm
  Function: Involved in peptide bond synthesis. Stimulates efficient translation and peptide-bond synthesis on native or reconstituted 70S ribosomes in vitro. Probably functions indirectly by altering the affinity of the ribosome for aminoacyl-tRNA, thus increasing their reactivity as acceptors for peptidyl transferase.
  Evidence for the pathway: by sequence model

Pathway: polypeptide chain elongation (protein biosynthesis) in Neisseria meningitidis.
